MNXR136682: RXN-4304.c

Reaction: N(6)-(dimethylallyl)adenosine 5'-triphosphate + NADPH + H2O = 9-ribosyl-trans-zeatin 5'-triphosphate + NADP(+)
Not balanced or not checked.

The same reaction in each source database:
- ModelSEED rxn11509 (RXN-4304.c): H2O + NADPH + Isopentenyl-ATP = NADP + 3 H+ + trans-Zeatin riboside triphosphate
- ModelSEED rxn32997 (RXN-4304; rxn1148_p): H2O + NADPH + Isopentenyl-ATP = NADP + 3 H+ + trans-Zeatin riboside triphosphate
